KRT34 (Homo sapiens): relations recorded in Comparative Toxicogenomics Database
Pathway Commons computed the links between genes from records about chemicals. Many just mean that two genes share a chemical or a treatment in the cited papers.

KRT34 has its expression controlled by ESR2 [PMID 19059307]; INS [PMID 28628672]; TGFB1 [PMID 30165855].
KRT34 has its state changed by AQP7 [PMID 11972053, 32406909]; AQP9 [PMID 11972053, 19341753, 32406909]; AS3MT [PMID 28537708, 32406909]; CTSL [PMID 23968587, 32406909]; GSTO1 [PMID 16930657, 32406909]; PNP [PMID 12928150, 19248796, 32406909]; SLCO1B1 [PMID 16479312, 32406909].
KRT34 is affected by 1-nitropyrene [PMID 19041380]; 17beta-estradiol [PMID 21795739, 30165855]; 2,2',5,5'-tetrachlorobiphenyl [PMID 36804509]; 2,3,7,8-tetrachlorodibenzodioxine [PMID 23152189]; 3,4-dichloroaniline [PMID 24172598]; 3-isobutyl-1-methyl-7H-xanthine [PMID 28628672]; 4,4'-sulfonyldiphenol [PMID 28628672]; 8-Br-cAMP [PMID 20147733]; Copper [PMID 20971185]; DDT [PMID 25014179]; Lactic Acid [PMID 30851411]; N(alpha)-methyl-L-tryptophan [PMID 31054353]; S-(1,2-dichlorovinyl)-L-cysteine [PMID 33725128]; arsenite(3-) [PMID 32406909]; benzo[a]pyrene [PMID 27901495]; benzo[a]pyrene diol epoxide I [PMID 20382639]; beta-naphthoflavone [PMID 32151702]; bis(2-chloroethyl) sulfide [PMID 25102026]; bisphenol A [PMID 28628672, 31629898]; bisphenol F [PMID 28628672]; butanal [PMID 26079696]; cadmium atom [PMID 35301059]; chromium atom [PMID 21437242]; copper(II) sulfate [PMID 20599845]; crotonaldehyde [PMID 20471460].
KRT34 is affected by dexamethasone [PMID 28628672]; diallyl trisulfide [PMID 34995734]; dimethylarsinous acid [PMID 23876855]; diuron [PMID 24172598]; genistein [PMID 16705744]; indometacin [PMID 28628672]; lithium chloride [PMID 15711924]; methylisothiazolinone [PMID 31629900]; mono(2-ethylhexyl) phthalate [PMID 36695872]; pentanal [PMID 26079696]; phenol red [PMID 31629898]; potassium chromate [PMID 22714537]; progesterone [PMID 20864642]; raloxifene hydrochloride [PMID 19059307]; rotenone [PMID 29955902]; silicon dioxide [PMID 25351596, 25895662]; tamoxifen [PMID 19059307]; valproic acid [PMID 29154799].
KRT34 is in a complex with G3BP1.